MNXR118548: reaction in the MetaNetX namespace

Reaction: (E)-4-coumarate = 2,4-dihydroxycinnamate
Not balanced or not checked.
EC numbers: 1

The same reaction in each source database:
- MetaCyc RXN-14167: 4-coumarate => 2,4-dihydroxycinnamate
